MNXR132340: beta-amylase

Reaction: maltoheptaose + H2O = maltopentaose + beta-maltose
Mass and charge balanced.
Compounds:
- maltoheptaose (MNXM1092276; chebi:62010), C42H72O36, charge 0, SMILES O=C[C@H](O)[C@@H](O)[C@H](O[C@H]1O[C@H](CO)[C@@H](O[C@H]2O[C@H](CO)[C@@H](O[C@H]3O[C@H](CO)[C@@H](O[C@H]4O[C@H](CO)[C@@H](O[C@H]5O[C@H](CO)[C@@H](O[C@H]6O[C@H](CO)[C@@H](O)[C@H](O)[C@H]6O)[C@H](O)[C@H]5O)[C@H](O)[C@H]4O)[C@H](O)[C@H]3O)[C@H](O)[C@H]2O)[C@H](O)[C@H]1O)[C@H](O)CO
- H2O (WATER; mnx:WATER), H2O, charge 0, SMILES [H]O[H]
- maltopentaose (MNXM1092277; chebi:62006), C30H52O26, charge 0, SMILES O=C[C@H](O)[C@@H](O)[C@H](O[C@H]1O[C@H](CO)[C@@H](O[C@H]2O[C@H](CO)[C@@H](O[C@H]3O[C@H](CO)[C@@H](O[C@H]4O[C@H](CO)[C@@H](O)[C@H](O)[C@H]4O)[C@H](O)[C@H]3O)[C@H](O)[C@H]2O)[C@H](O)[C@H]1O)[C@H](O)CO
- beta-maltose (MNXM1106001; chebi:18147), C12H22O11, charge 0, SMILES OC[C@H]1O[C@H](O[C@H]2[C@H](O)[C@@H](O)[C@H](O)O[C@@H]2CO)[C@H](O)[C@@H](O)[C@@H]1O
EC numbers: 3.2.1.2 (beta-amylase)

The same reaction in each source database:
- SABIO-RK 13798: H2O + Maltoheptaose = beta-Maltose + Maltopentaose
